MYT1: innate immunity interactions
Curated in InnateDB. Organism: Homo sapiens.

- CDK1 interacts with MYT1 (physical association). anti tag coimmunoprecipitation, epithelial cell, embryonic kidney cell line, PMID 10504341
- Complex of 14 interactors (physical association). anti tag coimmunoprecipitation, epithelial cell, embryonic kidney cell line, PMID 22792062
- EZH2 interacts with MYT1 (physical association; MYT1 dna). chromatin immunoprecipitation assay, epithelial cell, breast adenocarcinoma cell line, PMID 24619877
- KDM5B interacts with MYT1 (physical association; MYT1 dna). chromatin immunoprecipitation assay, epithelial cell, breast adenocarcinoma cell line, PMID 24619877
- MAPK10 interacts with MYT1 (physical association). anti tag coimmunoprecipitation, epithelial cell, embryonic kidney cell line, PMID 19204086
- MAPK8 interacts with MYT1 (physical association). anti tag coimmunoprecipitation, epithelial cell, embryonic kidney cell line, PMID 19204086
- PIN1 interacts with MYT1 (physical association). affinity chromatography technology, PMID 10504341; pull down, epithelial cell, cervical cancer cell line, PMID 9499405; anti tag coimmunoprecipitation, epithelial cell, embryonic kidney cell line, PMID 10504341
- Phosphorylation of MYT1 by MAPK10 (phosphorylation reaction; MAPK10 as enzyme, MYT1 as enzyme target). in-gel kinase assay, PMID 19204086
- Phosphorylation of MYT1 by MAPK8 (phosphorylation reaction; MAPK8 as enzyme, MYT1 as enzyme target). in-gel kinase assay, PMID 19204086